A compound

Properties
Formula: C28H41NO3
Exact mass: 439.3086
Mol weight: 439.63

Pathways
Neuroactive ligand-receptor interaction (map04080)
Inflammatory mediator regulation of TRP channels (map04750)

Classification
Lipids > FA  Fatty acyls > FA08 Fatty amides > FA0802 N-acyl amines

This compound is N-Arachidonyldopamine.
KEGG compound C12271
Also called: Arachidonoyl dopamine; NADA; N-(5Z,8Z,11Z,14Z-Eicosatetraenoyl)-dopamine

Cross-references
PubChem: 14416
LIPIDMAPS: LMFA08020084
NIKKAJI: J1.042.178K
